EC 3.2.1.26: beta-fructofuranosidase (BRENDA) (part 6 of 22)
Reaction: raffinose + H2O = beta-D-fructofuranose + 6-O alpha-D-galactopyranosyl-alpha-D-glucopyranose

Activators (+):
- abscisic acid specifically activates both cell wall-bound and soluble acid invertases in vivo in a pH-dependent manner in developing grape berry leading to accumulation in crop sink organs, no effect by abscisic acid analogues (-)-ABA and trans-ABA, overview, the activation is affected positively by Ser/Thr protein kinase K252a, staurosporine, H7, and acid phosphatase, negatively by quercetin, overview; Vitis labrusca x Vitis vinifera [Pan 2005b]
- brassinisteroids specifically induce the cell wall-bound isozyne CW in suspension cultured cells; Solanum lycopersicum [Roitsch 2004]
- increase of enzyme activity in mesocarp tissue leaves during fruit development; Cucumis sativus [Hu 2009]
- induction of gene Irv2 in response to water stress in leaves; Zea mays [Roitsch 2004]
- not activated by trans-abscisic acid; Malus domestica [Pan 2006]
- plant hormones abscisic acid and gibberellic acid induce cell wall isozyme CIN2 in peduncles, drought stress highly induces the cell wall-bound isozyme CIN2 7fold, and the vacuolar isozyme VIN2; Oryza sativa [Ji 2005]
- the cell wall-bound isozyme Cin1 is up-regulated by hormone growth regulators, e.g. by cytokinin; Oxybasis rubra [Fotopoulos 2005]
- the cell wall-bound isozyme Lin6 is up-regulated by hormone growth regulators, e.g. by cytokinin; Solanum lycopersicum [Fotopoulos 2005]
- the cell wall-bound isozyme is induced by infection of leaves with the potato virus Y, and is up-regulated by hormone growth regulators, e.g. by abscisic acid; Nicotiana tabacum [Fotopoulos 2005]
- the cell wall-bound isozyme is induced by pathogen white blister rust, Albugo andida, attack on leaves, both the cell wall-bound and the vacuolar isozymes are up-regulated by hormone growth regulators, e.g. by gibberellin, GA4; Arabidopsis thaliana [Fotopoulos 2005]
- the cell wall-bound isozyme is rapidly induced by pathogen Erwinia carotovora attack on roots and leaves; Daucus carota [Fotopoulos 2005]
- the enzyme can be significantly inactivated by high pressure processing with pressure (50-600 MPa) at 45°C and 50°C, and be activated by high pressure processing (50-400 MPa) at 40°C. The secondary structure of the enzyme is not sensitive to high pressure processing, and its tertiary structure is modified by high pressure processing. High pressure processing at 400 MPa/50°C for 2.5 min induces dissociation of the enzyme, and high pressure processing at 600 MPa/50°C for 30 min results aggregation and fibril formation of the enzyme; Mangifera indica [Li 2018]
- the enzyme is up-regulated by hormone growth regulators, e.g. by gibberellic acid, GA3; Pisum sativum [Fotopoulos 2005]
- the vacuolar isozyme is induced by cold, temperature 1-4°C, in tubers during storage; Solanum tuberosum [Fotopoulos 2005]
- wounding and pathogen attack induces the enzyme; Zea mays, Nicotiana tabacum, Glycine max, Arabidopsis thaliana, Daucus carota, Solanum lycopersicum, Ipomoea batatas, Oxybasis rubra, Citrus unshiu [Rausch 2004]
- 14-3-3 protein (combined interaction with 14-3-3 protein and calcium-dependent kinase 3 enhances enzyme activity); Arabidopsis thaliana [Gao 2014]
- 2-mercaptoethanol (134.4% activity at 1 mM); Aspergillus terreus [Giraldo 2014]
- abscisic acid (water stress and abscisic acid activate the vacuolar isozyme and rapidly induce the expression of gene Ivr2 encoding the vacuolar isozyme in leaves and roots, in addition to accumulation of hexoses, glucose supply or polyethylene glycol at 1% do not directly activate the isozyme but induce its expression); Zea mays [Trouverie 2004]
- Alkaline phosphatase (336 mM, 27% inhibition); Tropaeolum majus [Isla 1988]
- Arabidopsis thaliana cell wall/vacuolar inhibitor of fructosidase 2 (122% activation of vacuolar invertase); Cichorium intybus [Kusch 2009]
- Beta vulgaris cell wall/vacuolar inhibitor of fructosidase (135% activation of vacuolar inveraase); Cichorium intybus [Kusch 2009]
- beta-Lactoglobulin (336 mM, 27% inhibition); Tropaeolum majus [Isla 1988]
- bovine serum albumin (41% activation at 1 mM); Bifidobacterium animalis subsp. lactis [Janer 2004]
- bovine serum albumin (activates); Carica papaya, Tropaeolum majus, Ricinus communis, Nicotiana glauca [Lopez 1988, Isla 1988, Prado 1985, Rojo 1998]
- bovine serum albumin (activates isozyme IT II best at 0.2 mg/ml, and isozyme IT I slightly at 100 mg/ml); Phyllostachys edulis [Liu 2006]
- bovine serum albumin (stimulates intracellular enzyme); Saccharomyces cerevisiae [Goldstein 1975]
- Ca2+; Bacillus cereus [Lincoln 2017]
- carboxymethylcellulose (33.17% increase of activity at 0.5 mM); Aspergillus japonicus [Wang 2006]
- cis-(+)-abscisic acid; Malus domestica [Pan 2006]
- concanavalin A (activates isozyme IT II best at 0.9 mg/ml); Phyllostachys edulis [Liu 2006]
- Cys (1-10 mM, activates); Lilium auratum [Singh 1984]
- D-glucose (stimulates activity 2.68fold at 40 mM); Aspergillus ochraceus [Guimaraes 2007]
- D-sorbitol cinnamic ester (intense hydrophobic interactions between cinnamoyl groups of the compound with related groups of the enzyme immobilizes the enzyme and enhances substrate affinity and hydrolysis rate, immobilization at pH 5.5, 4°C, 12 h); Zymomonas mobilis [Chaouachi 2008]
- deoxycholic acid (10 mM, 137% of initial activity activity); Bifidobacterium adolescentis [Omori 2010]
- Dextran sulfate; Ricinus communis [Prado 1985]
- dithiothreitol (1 mM, 134% of initial activity); Thermotoga neapolitana [Dipasquale 2009]
- DTNB (0.5 mM, 11% activation of isozyme IT II, 24% inhibition of isozyme IT I); Phyllostachys edulis [Liu 2006]
- DTT (26% activation at 1 mM); Bifidobacterium animalis subsp. lactis [Janer 2004]
- EDTA; Bacillus cereus, Limosilactobacillus reuteri [Lincoln 2017]
- EDTA (10 mM, 47% increase in activity); Limosilactobacillus reuteri [Cuezzo de Gines 2000]
- EDTA (32% activation at 1 mM); Bifidobacterium animalis subsp. lactis [Janer 2004]
- EDTA (5-10 mM); Thermotoga neapolitana [Lincoln 2017]
- EDTA (activates); Corynebacterium glutamicum [Yamamoto 1986]
- EDTA (slight activity increase); Uromyces viciae-fabae [Voegele 2006]
- EDTA (slightly stimulating at 1 mM); Aspergillus ochraceus [Guimaraes 2007]
- Fe2+; Bifidobacterium longum subsp. infantis [Lincoln 2017]
- heparin (activates); Ricinus communis [Prado 1985]
- Human gamma-globulin (336 mM, 27% inhibition); Tropaeolum majus [Isla 1988]
- iodoacetamide (enhances activity); Limosilactobacillus reuteri [Cuezzo de Gines 2000]
- K2HPO4 (0.05% (w/v) KH2PO4 stimulates the production of FFase to 18%); Aspergillus japonicus [Wang 2006]
- lectin (lectins specific for alpha-mannose or alpha-glucose, activate. Lectins specific for N-acetylglucosamine oligomers, N-acetylgalactosamine or galactose do not activate); Nicotiana glauca [Rojo 1998]
- Li+; Bacillus cereus [Lincoln 2017]
- Mg2+; Bacillus cereus, Bifidobacterium longum subsp. infantis [Lincoln 2017]
- MgSO4 (119.76% increase of activity at 0.5 mM); Aspergillus japonicus [Wang 2006]
- Mn2+; Bifidobacterium longum subsp. infantis [Lincoln 2017]
- NaBr (130.9% activity at 1 mM); Aspergillus terreus [Giraldo 2014]
- NaCl (120% activity at 1 mM); Aspergillus terreus [Giraldo 2014]
- NH4F (130.5% activity at 1 mM); Aspergillus terreus [Giraldo 2014]
- Nicotiana tabacum vacuolar inhibitor of fructosidase (154% activation of vacuolar invertase); Cichorium intybus [Kusch 2009]
- ovalbumin (activates); Nicotiana glauca [Rojo 1998]
- Polyvinylpyrrolidone (activates); Ricinus communis [Prado 1985]
- Polyvinylpyrrolidone (synthetic polymer 2% PVP K 30); Carica papaya [Lopez 1988]
- reduced glutathione (activates); Lilium auratum [Singh 1984]
- Triton X-100 (10 mM, 138% of initial activity activity); Bifidobacterium adolescentis [Omori 2010]
- Tween-80 (10 mM, 138% of initial activity activity); Bifidobacterium adolescentis [Omori 2010]
- urease (activates isozyme IT II best at 0.1 mg/ml); Phyllostachys edulis [Liu 2006]
- Zn(NO3)2 (155.4% activity at 1 mM); Aspergillus terreus [Giraldo 2014]

Inhibitors (-):
- Mg2+ does not affect the activity; Uromyces viciae-fabae [Voegele 2006]
- MgCl2 and CaCl2 (1 mM) are typical alkaline invertase inhibitors, they do not inhibit the neutral invertase; Helianthus tuberosus [Szarka 2008]
- Pb2+ and Hg2+ do not inhibit the enzyme activity at a concentration of 1 mM; Fusarium solani [Bhatti 2006]
- decrease of enzyme activity during fruit development; decrease of enzyme activity in leaves during fruit development; Cucumis sativus [Hu 2009]
- high substrate concentrations and also high levels of the cleavage products glucose and fructose do not severly inhibit sucrose inversion; Thermotoga maritima [Liebl 1998]
- no inhibition of the fruit acid invertase by D-glucose; Carica papaya [Fotopoulos 2005]
- not inhibited by fructose; Saccharomyces cerevisiae [Khandekar 2014]
- not inhibited by metal ions; Aureobasidium pullulans [Yoshikawa 2007]
- not inhibitory: HgCl2; Pisum sativum [Kim 2011]
- product inhibition does not appear to be involved in the physiological regulation of the enzyme; Tropaeolum majus [Isla 1988]
- repression of the wild-type and mutant enzymes by D-glucose; Schizosaccharomyces pombe [Kig 2005]
- sucrose specifically suppresses the expression of acid invertase Cin5; Oryza sativa [Fotopoulos 2005]
- the enzyme can be significantly inactivated by high pressure processing with pressure (50-600 MPa) at 45°C and 50°C, and be activated by high pressure processing (50-400 MPa) at 40°C. The secondary structure of the enzyme is not sensitive to high pressure processing, and its tertiary structure is modified by high pressure processing. High pressure processing at 400 MPa/50°C for 2.5 min induces dissociation of the enzyme, and high pressure processing at 600 MPa/50°C for 30 min results aggregation and fibril formation of the enzyme; Mangifera indica [Li 2018]
- vacuolar invertase: no inhibition of Arabidopsis thaliana cell wall/vacuolar fructosidase 1; Cichorium intybus [Kusch 2009]
- 2,5-anhydro-D-mannose (competitive); Kluyveromyces marxianus [Workman 1983]
- 2,5-dideoxy-2,5-imino-D-glucitol; Saccharomyces cerevisiae [Legler 1993]
- 2,5-dideoxy-2,5-imino-D-mannitol (very good inhibitor); Saccharomyces cerevisiae [Legler 1993]
- 2-Amino-2-hydroxymethyl propane-1,3-diol (extracellular enzyme); Saccharomyces cerevisiae [Goldstein 1975]
- 2-mercaptoethanol; Limosilactobacillus reuteri [Cuezzo de Gines 2000, Lincoln 2017]
- 2-mercaptoethanol (2 mM, 50.3% loss of activity); Aspergillus terreus [de Almeida 2018a, de Almeida 2018b]
- 2-mercaptoethanol (87.8% residual activity at 10 mM); Aspergillus terreus [Giraldo 2014]
- 4-chloromercuribenzoate (0.5 mM, 62% inhibition of isozyme IT I, 86% inhibition of isozyme IT II); Phyllostachys edulis [Liu 2006]
- 4-hydroxymercuribenzoate (complete inhibition at 1 mM); Bifidobacterium animalis subsp. lactis [Janer 2004]
- Ag+; Clostridium perfringens, Fusarium oxysporum, Kluyveromyces marxianus, Cicer arietinum [Ishimoto 1997, Nishizawa 1980, Workman 1983, Asthir 1997]
- Ag+ (0.004 mM, complete inhibition; AgNO3); Triticum aestivum [Krishnan 1985]
- Ag+ (0.02 mM, complete inhibition of invertase I, 44% inhibition of invertase II); Avena sativa [Pressey 1980]
- Ag+ (0.1 mM, 95% inhibition of the CM-cellulose adsorbed enzyme, enzyme embedded within a polyacrylamide gel is inhibited 72.7%); Solanum lycopersicum [Nakagawa 1975]
- Ag+ (1 mM, 26% inhibition of beta-fructofuranosidase activity, no effect on invertase activity); Bifidobacterium longum subsp. infantis [Warchol 2002]
- Ag+ (1 mM, 56% inhibition of isozyme IT I, 81% inhibition of isozyme IT II); Phyllostachys edulis [Liu 2006]
- Ag+ (1.7 mM AgNO3, complete inhibition); Lilium longiflorum [Miller 1994]
- Ag+ (10 mM, no residual activity); Bifidobacterium adolescentis [Omori 2010]
- Ag+ (18% residual activity at 10 mM); Aspergillus terreus [Giraldo 2014]
- Ag+ (62% inhibition at 0.01 mM, 89% inhibition at 1 mM); Phytophthora megasperma [West 1980]
- Ag+ (AgNO3); Aspergillus japonicus, Solanum lycopersicum [Duan 1993, Nakagawa 1971]
- AgCl (47.08% residual activity at 0.5 mM); Aspergillus japonicus [Wang 2006]
- AgNO3 (0.1 mM, 37% inhibition; 1 mM, 88% inhibition); Helianthus tuberosus [Szarka 2008]
- Al2(SO4)3 (18.35% residual activity at 0.5 mM); Aspergillus japonicus [Wang 2006]
- Al3+ (20.5% residual activity at 10 mM); Aspergillus terreus [Giraldo 2014]
- alpha-chymotrypsin (0.5 mg/ml); Fusarium solani [Bhatti 2006]
- alpha-methyl glucoside (50 mM, 20% inhibition); Tropaeolum majus [Isla 1988]
- ammonium heptamolybdate; Saccharum officinarum [Batta 1991]
- ammonium sulfate (intracellular enzyme); Saccharomyces cerevisiae [Goldstein 1975]
- anabasine; Nicotiana glauca [Rojo 1998]
- aniline; Clostridium perfringens, Azotobacter chroococcum [Ishimoto 1997, De la Vega 1991]
- aniline (10 mM, 45% inhibition of invertase I, no inhibition of invertase II); Avena sativa [Pressey 1980]
- aniline (5 mM, 36% inhibition of isozyme IT I, 17% inhibition of isozyme IT II); Phyllostachys edulis [Liu 2006]
- aniline (extracellular enzyme); Saccharomyces cerevisiae [Goldstein 1975]
- Arabidopsis thaliana cell wall/vacuolar inhibitor of fructosidase 1 (cell-wall invertase: 69% activity of control); Cichorium intybus [Kusch 2009]
- Arabidopsis thaliana cell wall/vacuolar inhibitor of fructosidase 2 (cell-wall invertase: 67% activity of control); Cichorium intybus [Kusch 2009]
- ascorbic acid; Ricinus communis [Prado 1985]
- ATP (inhibition of neutral invertase, no inhibition of alkaline invertase); Daucus carota [Lee 1996]
- Ba2+; Tropaeolum majus, Azotobacter chroococcum [Isla 1988, De la Vega 1991]
- Beta vulgaris cell wall/vacuolar inhibitor of fructosidase (cell-wall invertase: 57% activity of control); Cichorium intybus [Kusch 2009]
- beta-methyl-fructoside (336 mM, 27% inhibition); Tropaeolum majus [Isla 1988]
- Ca2+; Tropaeolum majus, Limosilactobacillus reuteri, Azotobacter chroococcum, Cicer arietinum, Elsholtzia haichowensis [Isla 1988, Cuezzo de Gines 2000, De la Vega 1991, Asthir 1997, Lincoln 2017, Xu 2015]
- Ca2+ (15% inhibition at 1 mM); Bifidobacterium animalis subsp. lactis [Janer 2004]
- Ca2+ (2 mM, 36.7% loss of activity); Aspergillus terreus [de Almeida 2018a, de Almeida 2018b]
- Ca2+ (5 mM, 25% loss of activity); Elsholtzia haichowensis [Liu 2015]
- Ca2+ (5 mM, 35% inhibition of isozyme IT I, 84% inhibition of isozyme IT II); Phyllostachys edulis [Liu 2006]
- Ca2+ (73% residual activity at 1 mM); Aspergillus ochraceus [Guimaraes 2007]
- Ca2+ (CaCl2; inhibition of alkaline invertase no inhibition of neutral invertase); Daucus carota [Lee 1996]
- Ca2+ (slight inhibition); Portulaca oleracea [Abdou 2004]
- CaCl2 (72.27% residual activity at 0.5 mM); Aspergillus japonicus [Wang 2006]
- Cd-acetate (10 mM, 50% inhibition); Aspergillus ochraceus [Ghosh 2001]
- Cd2+; Kluyveromyces marxianus, Azotobacter chroococcum, Bacillus cereus, Limosilactobacillus reuteri, Elsholtzia haichowensis [Workman 1983, De la Vega 1991, Lincoln 2017, Xu 2015]
- Cd2+ (1 mM, 66% inhibition); Limosilactobacillus reuteri [Cuezzo de Gines 2000]
- Cd2+ (5 mM, 63% loss of activity); Elsholtzia haichowensis [Liu 2015]
- Cd2+ (strong inhibition); Portulaca oleracea [Abdou 2004]
- cell-wall inhibitor of beta-fructosidase; Nicotiana tabacum [Hothorn 2006]
- cellobiose (40 mM, 22% inhibition); Tropaeolum majus [Isla 1988]
- cellwall inhibitor of beta-fructosidase (2.6 A crystal structure of cell-wall invertase 1 in complex with protein inhibitor, cell-wall inhibitor of beta-fructosidase, from tobacco. The structure recognizes a small amino acid motif in the inhibitor that directly targets the invertase active site. The activity of INV1 and its interaction with inhibitor are strictly pH-dependent with a maximum at about pH 4.5. At this pH, isothermal titration calorimetry reveals that the inhibitor tightly binds its target with nanomolar affinity); Arabidopsis thaliana [Hothorn 2010]
- Co2+; Carica papaya, Tropaeolum majus, Aspergillus niger, Elsholtzia haichowensis [Lopez 1988, Isla 1988, Rubio 1995, Xu 2015]
- Co2+ (2 mM, 64% residual activity); Thermotoga neapolitana [Dipasquale 2009]
- Co2+ (38% inhibition at 1 mM); Bifidobacterium animalis subsp. lactis [Janer 2004]
- Co2+ (5 mM, 56% loss of activity); Elsholtzia haichowensis [Liu 2015]
- Co2+ (63.5% residual activity at 10 mM); Aspergillus terreus [Giraldo 2014]
- Co2+ (strong inhibition); Portulaca oleracea [Abdou 2004]
- CTP (inhibition of neutral invertase, no inhibition of alkaline invertase); Daucus carota [Lee 1996]
- Cu2+; Clostridium perfringens, Carica papaya, Beta vulgaris, Tropaeolum majus, Kluyveromyces marxianus, Azotobacter chroococcum, Cicer arietinum, Aspergillus niger, Bacillus cereus, Bifidobacterium longum subsp. infantis, Corynebacterium glutamicum, Limosilactobacillus reuteri, Elsholtzia haichowensis [Ishimoto 1997, Lopez 1988, Masuda 1987, Isla 1988, Workman 1983, De la Vega 1991, Asthir 1997, Rubio 1995, Lincoln 2017, Xu 2015]
- Cu2+ (1 mM); Thermotoga maritima [Liebl 1998]
- Cu2+ (1 mM, 53% inhibition of isozyme IT I, 85% inhibition of isozyme IT II); Phyllostachys edulis [Liu 2006]
- Cu2+ (1 mM, 75% inhibition of beta-fructofuranosidase activity, no effect on invertase activity); Bifidobacterium longum subsp. infantis [Warchol 2002]
- Cu2+ (1 mM, 90% inhibition); Limosilactobacillus reuteri [Cuezzo de Gines 2000]
- Cu2+ (1.7 mM, partial inhibition; CuSO4); Lilium longiflorum [Miller 1994]
- Cu2+ (10 mM, 52% residual activity); Bifidobacterium adolescentis [Omori 2010]
- Cu2+ (2 mM, 5% residual activity); Thermotoga neapolitana [Dipasquale 2009]
- Cu2+ (28.5% residual activity at 10 mM); Aspergillus terreus [Giraldo 2014]
- Cu2+ (5 mM, 23% loss of activity); Elsholtzia haichowensis [Liu 2015]
- Cu2+ (53% residual activity at 10 mM; 94% residual activity at 1 mM); Aspergillus ochraceus [Guimaraes 2007]
- Cu2+ (CuCl2); Corynebacterium glutamicum, Prunus persica [Yamamoto 1986, Moriguchi 1991]
- Cu2+ (CuSO4); Solanum lycopersicum [Nakagawa 1971, Nakagawa 1975]
- Cu2+ (complete inhibition at 1 mM); Bifidobacterium animalis subsp. lactis [Janer 2004]
- Cu2+ (inhibits invertase INVA expressed in Pichia pastoris under the control of the strong AOX1 promoter, native invertase INVB and invertase INVB expressed in Pichia pastoris under the control of the strong AOX1 promoter); Zymomonas mobilis [Perez de los Santos 2016]
- Cu2+ (significant inhibition at 0.04 mM); Rumex dentatus [Huang 2008]
- Cu2+ (strong inhibition); Portulaca oleracea [Abdou 2004]
- Cu2+ (virtually abolishes invertase activity); Uromyces viciae-fabae [Voegele 2006]
- CuSO4 (0.1 mM, 46% inhibition; 1 mM, 100% inhibition); Helianthus tuberosus [Szarka 2008]
- CuSO4 (2 mM); Thermotoga neapolitana [Lincoln 2017]
- CuSO4 (6.2 mM, 50% inhibition); Pisum sativum [Kim 2011]
- CuSO4 (acid invertase is inhibited about 50% by 4.8 mM CuSO4. Alkaline invertase is inhibited by 0.6 mMCuSO4 up to 50%); Pisum sativum [Kim 2010]
- CuSO4 (complete inhibition at 0.5 mM); Aspergillus japonicus [Wang 2006]
- D-fructose (competitive inhibition of the fruit acid invertase); Carica papaya [Fotopoulos 2005]
- D-fructose (competitive inhibition of the tuber and leaf enzyme); Solanum tuberosum [Fotopoulos 2005]
- D-fructose (product inhibition, 2.5 mM, 62% inhibition of isozyme IT I, 70% inhibition of isozyme IT II); Phyllostachys edulis [Liu 2006]
- D-glucose; Saccharomyces cerevisiae [Khandekar 2014]
- D-glucose (non-competitive inhibition of the tuber and leaf acid invertase); Solanum tuberosum [Fotopoulos 2005]
- D-glucose (product inhibition, 2.5 mM, 58% inhibition of isozyme IT I, 72% inhibition of isozyme IT II); Phyllostachys edulis [Liu 2006]
- dithiothreitol; Limosilactobacillus reuteri [Cuezzo de Gines 2000, Lincoln 2017]
- DTNB; Cicer arietinum [Asthir 1997]
- DTNB (0.5 mM, 24% inhibition of isozyme IT I, 11% activation of isozyme IT II); Phyllostachys edulis [Liu 2006]
- EDTA (12.34% residual activity at 0.2% (w/v)); Aspergillus japonicus [Wang 2006]
- EDTA (47.9% residual activity at 10 mM); Aspergillus terreus [Giraldo 2014]
- EDTA (slight inhibition); Portulaca oleracea [Abdou 2004]
- endogenous protein inhibitors; Arabidopsis thaliana, Nicotiana tabacum, Zea mays [Fotopoulos 2005]
- Fe2+ (1 mM, 9% inhibition of beta-fructofuranosidase activity, 7% inhibition of invertase activity); Bifidobacterium longum subsp. infantis [Warchol 2002]
- Fe2+ (11.6% residual activity at 10 mM); Aspergillus terreus [Giraldo 2014]
- Fe2+ (55% inhibition at 1 mM); Bifidobacterium animalis subsp. lactis [Janer 2004]
- Fe2+ (strong inhibition); Portulaca oleracea [Abdou 2004]
- Fe3+ (16.5% residual activity at 10 mM); Aspergillus terreus [Giraldo 2014]
- Fe3+ (2 mM, 0.8% residual activity); Thermotoga neapolitana [Dipasquale 2009]
- FeCl2; Thermotoga maritima [Liebl 1998]
- FeCl2 (2 mM); Thermotoga neapolitana [Lincoln 2017]
- FeSO4; Corynebacterium glutamicum [Yamamoto 1986]
- FeSO4 (25.29% residual activity at 0.5 mM); Aspergillus japonicus [Wang 2006]
- fructose; Clostridium perfringens, Carica papaya, Ricinus communis [Ishimoto 1997, Lopez 1988, Prado 1985]
- fructose (40 mM, 52% inhibition; 4 mM, 22% inhibition); Helianthus tuberosus [Szarka 2008]
- fructose (competitive inhibition of a classical type); Trametes sanguinea, Nicotiana glauca [Quiroga 1995, Rojo 1998]
- fructose (competitive inhibitor for invertase 2); Aspergillus terreus [de Almeida 2018a, de Almeida 2018b]
- fructose (competitive inhibitor of neutral and alkaline enzyme); Daucus carota [Lee 1996]
- fructose (partial competitive); Tropaeolum majus [Isla 1988]
- fructose (slight); Beta vulgaris [Masuda 1987]
- fructose 1,6-diphosphate; Ricinus communis [Prado 1985]
- fructose 6-phosphate (slight inhibition); Lilium auratum [Singh 1984]
- fructoside; Carica papaya [Lopez 1988]
- galactose (50 mM, 10% inhibition); Tropaeolum majus [Isla 1988]
- glucose; Ricinus communis [Prado 1985]
- glucose (40 mM, 100% inhibition); Helianthus tuberosus [Szarka 2008]
- glucose (non-competitive); Tropaeolum majus, Trametes sanguinea [Isla 1988, Quiroga 1995]
- glucose (non-competitive inhibitor of neutral and alkaline invertase); Daucus carota [Lee 1996]
- GTP (inhibition of neutral invertase, no inhibition of alkaline invertase); Daucus carota [Lee 1996]
- Guanidine-HCl (2-4 M); Thermotoga neapolitana [Lincoln 2017]
- guanidinium hydrochloride (2 M, 2% residual activity); Thermotoga neapolitana [Dipasquale 2009]
- Heptamolybdate; Ricinus communis [Prado 1985]
- Hg+ (complete inhibition at 10 mM); Aspergillus ochraceus, Aspergillus terreus [Guimaraes 2007, Giraldo 2014]
- Hg2+; Clostridium perfringens, Carica papaya, Fusarium oxysporum, Tropaeolum majus, Kluyveromyces marxianus, Cicer arietinum, Aspergillus niger, Bacillus cereus, Bifidobacterium longum subsp. infantis, Limosilactobacillus reuteri, Elsholtzia haichowensis [Ishimoto 1997, Lopez 1988, Nishizawa 1980, Isla 1988, Workman 1983, Asthir 1997, Rubio 1995, Lincoln 2017, Xu 2015]
- Hg2+ (0.002 mM, 55% inhibition of invertase I, complete inhibition of invertase II); Avena sativa [Pressey 1980]
- Hg2+ (0.002 mM, complete inhibition; HgCl2); Triticum aestivum [Krishnan 1985]
- Hg2+ (1 mM); Aspergillus niger [Hirayama 1989]

References:
[Duan 1993] Duan, K.J.; Sheu, D.C.; Chen, J.S. Purification and characterization of beta-fructofuranosidase from Aspergillus japonicus TIT-KJ1 (1993), Biosci. Biotechnol. Biochem., 57, 1811-1815.
[Ishimoto 1997] Ishimoto, M.; Nakamura, A. Purification and properties of beta-fructofuranosidase from Clostridium perfringens (1997), Biosci. Biotechnol. Biochem., 61, 599-603.
[Goldstein 1975] Goldstein, A.; Lampen, J.O. beta-D-Fructofuranoside fructohydrolase from yeast (1975), Methods Enzymol., 42C, 504-511.
[Lopez 1988] Lopez, M.E.; Vattuone, M.A.; Sampietro, A.R. Partial purification and properties of invertase from Carica papaya fruits (1988), Phytochemistry, 27, 3077-3081.
[Hirayama 1989] Hirayama, M.; Sumi, N.; Hidaka, H. Purification and properties of a fructooligosacharide-producing beta-fructofuranosidase from Aspergillus niger ATCC 20611 (1989), Agric. Biol. Chem., 53, 667-673.
[Nakagawa 1971] Nakagawa, H.; Kawasaki, Y.; Ogura, N.; Takehana, H. Purification and some properties of two types of beta-fructofuranosidase from tomato fruit (1971), Agric. Biol. Chem., 36, 18-26.
[Masuda 1987] Masuda, H.; Takahashi, T.; Sugawara, S. The occurence and properties of alkaline invertase in mature roots of sugar beets (1987), Agric. Biol. Chem., 51, 2309-2314.
[Krishnan 1985] Krishnan, H.B.; Blanchette, J.T.; Okita, T.W. Wheat invertases. Characterization of cell wall-bound and soluble forms (1985), Plant Physiol., 78, 241-245.
[Singh 1984] Singh, M.B.; Knox, R.B. Invertases of lilium pollen. Characterization and activity during in vitro germination (1984), Plant Physiol., 74, 510-515.
[Nishizawa 1980] Nishizawa, M.; Maruyama, Y.; Nakamura, M. Purification and characterization of invertase isoenzymes from Fusarium oxysporum (1980), Agric. Biol. Chem., 44, 489-498.
[Nakagawa 1975] Nakagawa, H.; Arao, T.; Matsuzawa, T.; Ito, S.; Ogura, N.; Takehana, H. Comparison of the properties of tomato beta-fructofuranosidase embedded within a polyacrylamide gel and adsorbed on CM-cellulose (1975), Agric. Biol. Chem., 39, 1-5.
[Isla 1988] Isla, M.I.; Vattuone, M.A.; Gutierrez, M.I.; Sampietro, A.R. Acid invertase from Tropaeolum leaves (1988), Phytochemistry, 27, 1993-1998.
[Yamamoto 1986] Yamamoto, K.; Kitamoto, Y.; Ohata, N.; Isshiki, S.; Ichikawa, Y. Purification and properties of invertase from a glutamate-producing bacterium (1986), J. Ferment. Technol., 64, 285-291.
[Prado 1985] Prado, F.E.; Vattuone, M.A.; Fleischmacher, O.L.; Sampietro, A.R. Purification and characterization of Ricinus communis invertase (1985), J. Biol. Chem., 260, 4952-4957.
[Workman 1983] Workman, W.E.; Day, D.F. Purification and properties of the beta-fructofuranosidase from Kluyveromyces fragilis (1983), FEBS Lett., 160, 16-20.
[West 1980] West, C.; Wade, M.; McMillan III, C.; Albersheim, P. Purification and properties of invertases extractable from Phytophthora megasperma var. sojae mycelia (1980), Arch. Biochem. Biophys., 201, 25-35.
[Pressey 1980] Pressey, R.; Avants, J.K. Invertases in oat seedlings (1980), Plant Physiol., 65, 135-140.
[Quiroga 1995] Quiroga, E.N.; Vattuone, M.A.; Sampietro, A.R. Purification and characterization of the invertase from Pycnoporus sanguineus (1995), Biochim. Biophys. Acta, 1251, 75-80.
[Cuezzo de Gines 2000] Cuezzo de Gines, S.; Maldonado, M.C.; Font de Valdez, G. Purification and characterization of invertase from Lactobacillus reuteri CRL 1100 (2000), Curr. Microbiol., 40, 181-184.
[Liebl 1998] Liebl, W.; Brem, D.; Gotschlich, A. Analysis of the gene for beta-fructosidase (invertase, inulinase) of the hyperthermophilic bacterium Thermotoga maritima, and characterization of the enzyme expressed in Escherichia coli (1998), Appl. Microbiol. Biotechnol., 50, 55-64.
[Lee 1996] Lee, H.S.; Sturm, A. Purification and characterization of neutral and alkaline invertase from carrot (1996), Plant Physiol., 112, 1513-1522.
[Moriguchi 1991] Moriguchi, T.; Sanada, T.; Yamaki, S. Properties of acid invertase purified from peach fruits (1991), Phytochemistry, 30, 95-97.
[Legler 1993] Legler, G.; Korth, A.; Berger, A.; Ekhart, C.; Gradnig, G.; Stutz, A.E. 2,5-Dideoxy-2,5-imino-D-mannitol and -D-glucitol. Two-step bio-organic syntheses from 5-azido-5-deoxy-D-glucofuranose and -L-idofuranose; evaluation as glucosidase inhibitors and application in affinity purification and characterisation of invertase from yeast (1993), Carbohydr. Res., 250, 67-77.
[Miller 1994] Miller, W.B.; Ranwala, A.P. Characterization and localization of three soluble invertase forms from Lilium longiflorum flower buds (1994), Physiol. Plant., 92, 247-253.
[Batta 1991] Batta, S.K.; Singh, J.; Sharma, K.P.; Singh, R. Kinetic properties and inhibition of soluble acid invertase from sugarcane juice (1991), Plant Physiol. Biochem., 29, 415-419.
[Rojo 1998] Rojo, H.P.; Quiroga, E.N.; Vattuone, M.A.; Sampietro, A.R. Nicotiana glauca invertase: characterization and effects of endogenous alkaloids (1998), Phytochemistry, 49, 965-969.
[De la Vega 1991] De la Vega, M.G.; Cejudo, F.J.; Paneque, A. Purification and properties of an extracellular invertase from Azotobacter chroococcum (1991), Enzyme Microb. Technol., 13, 267-271.
[Asthir 1997] Asthir, B.; Singh, R. Purification and characterization of neutral invertase from chickpea nodules (1997), Indian J. Biochem. Biophys., 24, 529-534.
[Rubio 1995] Rubio, M.C.; Maldonado, M.C. Purification and characterization of invertase from Aspergillus niger (1995), Curr. Microbiol., 31, 80-83.
[Ghosh 2001] Ghosh, K.; Dhar, A.; Samanta, T.B. Purification and characterization of an invertase produced by Aspergillus ochraceus TS (2001), Indian J. Biochem. Biophys., 38, 180-185.
[Warchol 2002] Warchol, M.; Perrin, S.; Grill, J.P.; Schneider, F. Characterization of a purified beta-fructofuranosidase from Bifidobacterium infantis ATCC 15697 (2002), Lett. Appl. Microbiol., 35, 462-467.
[Rausch 2004] Rausch, T.; Greiner, S. Plant protein inhibitors of invertases (2004), Biochim. Biophys. Acta, 1696, 253-261.
[Kig 2005] Kig, C.; Turkel, S.; Temizkan, G. Isolation and characterization of glucose derepressed invertase mutants from Schizosaccharomyces pombe (2005), Biosci. Biotechnol. Biochem., 69, 2475-2478.
[Abdou 2004] Abdou, H.M. Purification and properties of invertase from Portulaca oleracea plant (2004), Egypt. J. Biotechnol., 16, 317-330.
[Liu 2006] Liu, C.; Huang, L.; Chang, C.; Sung, H. Purification and characterization of soluble invertases from suspension-cultured bamboo (Bambusa edulis) cells (2006), Food Chem., 96, 621-631.
[Fotopoulos 2005] Fotopoulos, V. Plant invertases: structure, function and regulation of a diverse enzyme family (2005), J. Biol. Res., 4, 127-137.
[Pan 2005b] Pan, Q.; Li, M.; Peng, C.; Zhang, N.; Zou, X.; Zou, K.; Wang, X.; Yu, X.; Wang, X.; Zhang, D. Abscisic acid activates acid invertases in developing grape berry (2005), Physiol. Plant., 125, 157-170.
[Ji 2005] Ji, X.M.; Raveendran, M.; Oane, R.; Ismail, A.; Lafitte, R.; Bruskiewich, R.; Cheng, S.H.; Bennett, J. Tissue-specific expression and drought responsiveness of cell-wall invertase genes of rice at flowering (2005), Plant Mol. Biol., 59, 945-964.
[Trouverie 2004] Trouverie, J.; Chateau-Joubert, S.; Thevenot, C.; Jacquemot, M.P.; Prioul, J.L. Regulation of vacuolar invertase by abscisic acid or glucose in leaves and roots from maize plantlets (2004), Planta, 219, 894-905.
[Janer 2004] Janer, C.; Rohr, L.M.; Pelaez, C.; Laloi, M.; Cleusix, V.; Requena, T.; Meile, L. Hydrolysis of oligofructoses by the recombinant beta-fructofuranosidase from Bifidobacterium lactis (2004), Syst. Appl. Microbiol., 27, 279-285.
[Roitsch 2004] Roitsch, T.; Gonzalez, M.C. Function and regulation of plant invertases: sweet sensations (2004), Trends Plant Sci., 9, 606-613.
[Hothorn 2006] Hothorn, M.; Scheffzek, K. Multiple crystal forms of the cell-wall invertase inhibitor from tobacco support high conformational rigidity over a broad pH range (2006), Acta Crystallogr. Sect. D, 62, 665-670.
[Huang 2008] Huang, Y.; Xiong, Z.T.; Dai, L.P.; Gao, J.Q. Effect of Cu stress on the invertase activity and root growth in two populations of Rumex dentatus L. with different Cu tolerance (2008), Environ. Toxicol., 23, 443-450.
[Guimaraes 2007] Guimaraes, L.H.; Terenzi, H.F.; Polizeli, M.d.; Jorge, J.A. Production and characterization of a thermostable extracellular beta-D-fructofuranosidase produced by Aspergillus ochraceus with agroindustrial residues as carbon sources (2007), Enzyme Microb. Technol., 42, 52-57.
[Bhatti 2006] Bhatti, H.N.; Asgher, M.; Abbas, A.; Nawaz, R.; Sheikh, M.A. Studies on kinetics and thermostability of a novel acid invertase from Fusarium solani (2006), J. Agric. Food Chem., 54, 4617-4623.
[Yoshikawa 2007] Yoshikawa, J.; Amachi, S.; Shinoyama, H.; Fujii, T. Purification and some properties of beta-fructofuranosidase I formed by Aureobasidium pullulans DSM 2404 (2007), J. Biosci. Bioeng., 103, 491-493.
[Wang 2006] Wang, L.; Zhou, H. ISOLATION AND IDENTIFICATION OF A NOVEL ASPERGILLUS JAPONICUS JN19 PRODUCING ?-FRUCTOFURANOSIDASE AND CHARACTERIZATION OF THE ENZYME (2006), J. Food Biochem., 30, 641-658.
[Pan 2006] Pan, Q.; Yu, X.; Zhang, N.; Zou, X.; Peng, C.; Wang, X.; Zou, K.; Zhang, D. Activity, but not expression, of soluble and cell wall-bound acid invertases is induced by abscisic acid in developing apple fruit (2006), J. Integr. Plant Biol., 48, 536-549.
[Voegele 2006] Voegele, R.T.; Wirsel, S.; Moell, U.; Lechner, M.; Mendgen, K. Cloning and characterization of a novel invertase from the obligate biotroph Uromyces fabae and analysis of expression patterns of host and pathogen invertases in the course of infection (2006), Mol. Plant Microbe Interact., 19, 625-634.
[Chaouachi 2008] Chaouachi, M.; El Malki, R.; Berard, A.; Romaniuk, M.; Laval, V.; Brunel, D.; Bertheau, Y. Development of a real-time PCR method for the differential detection and quantification of four solanaceae in GMO analysis: potato (Solanum tuberosum), tomato (Solanum lycopersicum), eggplant (Solanum melongena), and pepper (Capsicum annuum) (2008), J. Agric. Food Chem., 56, 1818-1828.
[Kusch 2009] Kusch, U.; Harms, K.; Rausch, T.; Greiner, S. Inhibitors of plant invertases do not affect the structurally related enzymes of fructan metabolism (2009), New Phytol., 181, 601-612.
[Szarka 2008] Szarka, A.; Horemans, N.; Passarella, S.; Tarcsay, A.; Orsi, F.; Salgo, A.; Banhegyi, G. Demonstration of an intramitochondrial invertase activity and the corresponding sugar transporters of the inner mitochondrial membrane in Jerusalem artichoke (Helianthus tuberosus L.) tubers (2008), Planta, 228, 765-775.
[Hu 2009] Hu, L.; Meng, F.; Wang, S.; Sui, X.; Li, W.; Wei, Y.; Sun, J.; Zhang, Z. Changes in carbohydrate levels and their metabolic enzymes in leaves, phloem sap and mesocarp during cucumber (Cucumis sativus L.) fruit development (2009), Sci. Hortic., 121, 131-137.
[Omori 2010] Omori, T.; Ueno, K.; Muramatsu, K.; Kikuchi, M.; Onodera, S.; Shiomi, N. Characterization of recombinant beta-fructofuranosidase from Bifidobacterium adolescentis G1 (2010), Chem. Cent. J., 4, 09.
[Dipasquale 2009] Dipasquale, L.; Gambacorta, A.; Siciliano, R.A.; Mazzeo, M.F.; Lama, L. Purification and biochemical characterization of a native invertase from the hydrogen-producing Thermotoga neapolitana (DSM 4359) (2009), Extremophiles, 13, 345-354.
[Kim 2011] Kim, D.; Lee, G.; Chang, M.; Park, J.; Chung, Y.; Lee, S.; Lee, T.K. Purification and biochemical characterization of insoluble acid invertase (INAC-INV) from pea seedlings (2011), J. Agric. Food Chem., 59, 11228-11233.
[Kim 2010] Kim, D.; Park, S.Y.; Chung, Y.; Park, J.; Lee, S.; Lee, T.K. Biochemical characterization of soluble acid and alkaline invertases from shoots of etiolated pea seedlings (2010), J. Integr. Plant Biol., 52, 536-548.
[Hothorn 2010] Hothorn, M.; Van den Ende, W.; Lammens, W.; Rybin, V.; Scheffzek, K. Structural insights into the pH-controlled targeting of plant cell-wall invertase by a specific inhibitor protein (2010), Proc. Natl. Acad. Sci. USA, 107, 17427-17432.
[Khandekar 2014] Khandekar, D.C.; Palai, T.; Agarwal, A.; Bhattacharya, P.K. Kinetics of sucrose conversion to fructo-oligosaccharides using enzyme (invertase) under free condition (2014), Bioprocess Biosyst. Eng., 37, 2529-2537.
[Gao 2014] Gao, J.; van Kleeff, P.J.; Oecking, C.; Li, K.W.; Erban, A.; Kopka, J.; Hincha, D.K.; de Boer, A.H. Light modulated activity of root alkaline/neutral invertase involves the interaction with 14-3-3 proteins (2014), Plant J., 80, 785-796.
[Giraldo 2014] Giraldo, M.A.; Goncalves, H.B.; Furriel, R.d.o.s..P.; Jorge, J.A.; Guimaraes, L.H. Characterization of the co-purified invertase and beta-glucosidase of a multifunctional extract from Aspergillus terreus (2014), World J. Microbiol. Biotechnol., 30, 1501-1510.
[Liu 2015] Liu, C.; Xu, Z.; Cai, S.; Zhang, L.; Xiong, Z. cDNA cloning, heterologous expression and characterization of a cell wall invertase from copper tolerant population of Elsholtzia haichowensis (2015), Biologia, 70, 1063-1069 .
[Perez de los Santos 2016] Perez de los Santos, A.I.; Cayetano-Cruz, M.; Gutierrez-Anton, M.; Santiago-Hernandez, A.; Plascencia-Espinosa, M.; Farres, A.; Hidalgo-Lara, M.E. Improvement of catalytical properties of two invertases highly tolerant to sucrose after expression in Pichia pastoris. Effect of glycosylation on enzyme properties (2016), Enzyme Microb. Technol., 83, 48-56 .
[Li 2018] Li, R.; Hou, Z.; Zou, H.; Wang, Y.; Liao, X. Inactivation kinetics, structural, and morphological modification of mango soluble acid invertase by high pressure processing combined with mild temperatures (2018), Food Res. Int., 105, 845-852 .
[Lincoln 2017] Lincoln, L.; More, S.S. Bacterial invertases Occurrence, production, biochemical characterization, and significance of transfructosylation (2017), J. Basic Microbiol., 57, 803-813 .
[de Almeida 2018a] de Almeida, M.; Guimaraes, V.; Falkoski, D.; de Camargo, B.; Fontes-Santana, G.; Maitan-Alfenas, G.; de Rezende, S. Purification and characterization of an invertase and a transfructosylase from Aspergillus terreus (2018), J. Food Biochem., 42, e12551.
[Xu 2015] Xu, Z.; Liu, C.; Cai, S.; Zhang, L.; Xiong, Z. Heterologous expression and comparative characterization of vacuolar invertases from Cu-tolerant and non-tolerant populations of Elsholtzia haichowensis (2015), Plant Cell Rep., 34, 1781-1790 .
[de Almeida 2018b] de Almeida, M.; Guimaraes, V.; Falkoski, D.; de Camargo, B.; Fontes-Santana, G.; Maitan-Alfenas, G.; de Rezende, S. Purification and characterization of an invertase and a transfructosylase from Aspergillus terreus (2018), J. Food Biochem., 42, e12551 .